CDC25A: innate immunity interactions
Curated in InnateDB. Organism: Homo sapiens.

CDC25A interacts with HCFC1 (physical association; CDC25A dna). chromatin immunoprecipitation assay, epithelial cell, cervical cancer cell line, PMID 20622854
CDC25A interacts with L3MBTL1 (physical association; CDC25A dna). chromatin immunoprecipitation assay, epithelial cell, cervical cancer cell line, PMID 20622854
CDC25A interacts with PHF8 (physical association; CDC25A dna). chromatin immunoprecipitation assay, epithelial cell, cervical cancer cell line, PMID 20622854
CDC25A interacts with SKP1 (physical association). anti tag coimmunoprecipitation, epithelial cell, cervical cancer cell line, PMID 12234927; affinity chromatography technology, PMID 14752276; affinity chromatography technology, PMID 14603323
CUL1 interacts with CDC25A (physical association). anti tag coimmunoprecipitation, epithelial cell, cervical cancer cell line, PMID 12234927; affinity chromatography technology, PMID 14681206; affinity chromatography technology, PMID 14752276; affinity chromatography technology, PMID 14603323
EP300 interacts with CDC25A (physical association; CDC25A dna). chromatin immunoprecipitation assays, T cell, T-lymphocyte cell line, PMID 15286281
SETD1A interacts with CDC25A (physical association; CDC25A dna). chromatin immunoprecipitation assay, epithelial cell, cervical cancer cell line, PMID 20622854